Organism: Escherichia coli O157:H7

Sub-pathway: L-valine from pyruvate
Step 1 of 4: Acetolactate synthase isozyme 1 small subunit, gene ilvN (Z5164), UniProt P0ADG0, EC 2.2.1.6
  2 pyruvate + H(+) = (2S)-2-acetolactate + CO2 [RHEA:25249]
Step 2 of 4: Ketol-acid reductoisomerase (NADP(+)), gene ilvC (Z5285), UniProt P58256, EC 1.1.1.86
  (2R)-2,3-dihydroxy-3-methylbutanoate + NADP(+) = (2S)-2-acetolactate + NADPH + H(+) [RHEA:22068]
  (2R,3R)-2,3-dihydroxy-3-methylpentanoate + NADP(+) = (S)-2-ethyl-2-hydroxy-3-oxobutanoate + NADPH + H(+) [RHEA:13493]
  Cofactors: Mg(2+)
  Evidence for the pathway: by sequence model
Step 3 of 4: Dihydroxy-acid dehydratase, gene ilvD (Z5282), UniProt Q8XAV1, EC 4.2.1.9
  (2R)-2,3-dihydroxy-3-methylbutanoate => 3-methyl-2-oxobutanoate + H2O [RHEA:24809]
  (2R,3R)-2,3-dihydroxy-3-methylpentanoate => (S)-3-methyl-2-oxopentanoate + H2O [RHEA:27694]
  Cofactors: [2Fe-2S] cluster, Mg(2+)
  Evidence for the pathway: by sequence model
Step 4 of 4: Branched-chain-amino-acid aminotransferase, gene ilvE (Z5281), UniProt P0AB82, EC 2.6.1.42
  L-leucine + 2-oxoglutarate = 4-methyl-2-oxopentanoate + L-glutamate [RHEA:18321]
  L-isoleucine + 2-oxoglutarate = (S)-3-methyl-2-oxopentanoate + L-glutamate [RHEA:24801]
  L-valine + 2-oxoglutarate = 3-methyl-2-oxobutanoate + L-glutamate [RHEA:24813]
  Cofactors: pyridoxal 5'-phosphate
  Function: Acts on leucine, isoleucine and valine.

Pathway: L-valine biosynthesis (amino-acid biosynthesis) in Escherichia coli O157:H7.
